Organism: Synechococcus sp. (strain CC9605)

Member: Phosphomethylpyrimidine synthase, gene thiC (Syncc9605_0123), UniProt Q3AND3, EC 4.1.99.17
  5-amino-1-(5-phospho-beta-D-ribosyl)imidazole + S-adenosyl-L-methionine = 4-amino-2-methyl-5-(phosphooxymethyl)pyrimidine + CO + 5'-deoxyadenosine + formate + L-methionine + 3 H(+) [RHEA:24840]
  Cofactors: [4Fe-4S] cluster
  Function: Catalyzes the synthesis of the hydroxymethylpyrimidine phosphate (HMP-P) moiety of thiamine from aminoimidazole ribotide (AIR) in a radical S-adenosyl-L-methionine (SAM)-dependent reaction.
  Evidence for the pathway: by sequence model
Member: Thiazole synthase, gene thiG (Syncc9605_0054), UniProt Q3ANJ9, EC 2.8.1.10
  [ThiS sulfur-carrier protein]-C-terminal-Gly-aminoethanethioate + 2-iminoacetate + 1-deoxy-D-xylulose 5-phosphate = [ThiS sulfur-carrier protein]-C-terminal Gly-Gly + 2-[(2R,5Z)-2-carboxy-4-methylthiazol-5(2H)-ylidene]ethyl phosphate + 2 H2O + H(+) [RHEA:26297]
  Location: Cytoplasm
  Evidence for the pathway: by sequence model

Sub-pathway: thiamine phosphate from 4-amino-2-methyl-5-diphosphomethylpyrimidine and 4-methyl-5-(2-phosphoethyl)-thiazole
Step 1 of 1: Thiamine-phosphate synthase, gene thiE (Syncc9605_0896), UniProt Q3AL68, EC 2.5.1.3
  2-[(2R,5Z)-2-carboxy-4-methylthiazol-5(2H)-ylidene]ethyl phosphate + 4-amino-2-methyl-5-(diphosphooxymethyl)pyrimidine + 2 H(+) = thiamine phosphate + CO2 + diphosphate [RHEA:47844]
  2-(2-carboxy-4-methylthiazol-5-yl)ethyl phosphate + 4-amino-2-methyl-5-(diphosphooxymethyl)pyrimidine + 2 H(+) = thiamine phosphate + CO2 + diphosphate [RHEA:47848]
  4-methyl-5-(2-phosphooxyethyl)-thiazole + 4-amino-2-methyl-5-(diphosphooxymethyl)pyrimidine + H(+) = thiamine phosphate + diphosphate [RHEA:22328]
  Cofactors: Mg(2+)
  Evidence for the pathway: by sequence model

Pathway: thiamine diphosphate biosynthesis (cofactor biosynthesis) in Synechococcus sp. (strain CC9605).
